Organism: Escherichia coli K-12 MG1655
Source: ECMDB

## Proteins
Cyclopropane-fatty-acyl-phospholipid synthase (cfa, b1661, P0A9H7)

## Metabolites
Hydrogen ion; S-Adenosylhomocysteine

Pathway: Cyclopropane Fatty Acid (CFA) Biosynthesis (PW002109)